# PFAS
Type: protein
Organism: Homo sapiens
Identifier: O15067
Protein name: Phosphoribosylformylglycinamidine synthase

Curated causal relations that act on it:
- MAPK1 (Mitogen-activated protein kinase 1) up-regulates PFAS by phosphorylation at Thr619 (GQGDAPPtPLPTPVD).
  Evidence (PMID 32485148; Homo sapiens): T619 in PFAS is required to mediate ERK2-dependent purine synthesis stimulation. We demonstrate that ERK2, but not ERK1, phosphorylates the purine synthesis enzyme PFAS (phosphoribosylformylglycinamidine synthase) at T619 in cells to stimulate de novo purine synthesis. The expression of nonphosphorylatable PFAS (T619A) decreases purine synthesis, RAS-dependent cancer cell-colony formation, and tumor growth. Thus, ERK2-mediated PFAS phosphorylation facilitates the increase in nucleic acid synthesis required for anabolic cell growth and proliferation.